Organism: Prochlorococcus marinus (strain MIT 9215)

Member: 1,4-dihydroxy-2-naphthoyl-CoA hydrolase, gene P9215_01911, UniProt A8G2H9, EC 3.1.2.28
  1,4-dihydroxy-2-naphthoyl-CoA + H2O = 1,4-dihydroxy-2-naphthoate + CoA + H(+) [RHEA:26309]
  Evidence for the pathway: by sequence model
Member: 2-succinyl-5-enolpyruvyl-6-hydroxy-3-cyclohexene-1-carboxylate synthase, gene menD (P9215_06891), UniProt A8G3X3, EC 2.2.1.9
  isochorismate + 2-oxoglutarate + H(+) = 5-enolpyruvoyl-6-hydroxy-2-succinyl-cyclohex-3-ene-1-carboxylate + CO2 [RHEA:25593]
  Cofactors: Mg(2+), Mn(2+), thiamine diphosphate
  Evidence for the pathway: by sequence model

Pathway: phylloquinone biosynthesis (cofactor biosynthesis) in Prochlorococcus marinus (strain MIT 9215).
